Fbxo38 (MGI:MGI:2444639)
Organism: Mus musculus
Type: Gene Ontology causal activity model

Annotated activities:
- Fbxo38 acts causally upstream of or within positive regulation of neuron projection development [GO_REF:0000008]
Other statements:
- Fbxo38 (located in cytoplasm) [GO_REF:0000008]
- Fbxo38 (located in nucleus) [GO_REF:0000008]